Left side:
- a 5'-end diphospho-adenosine in mRNA: GENERIC:15678; reactive part a 5'-end diphospho-adenosine residue (CHEBI:143969)
- N(epsilon)-GMP-L-lysyl-[protein]: GENERIC:13946; reactive part N(epsilon)-GMP-L-lysine residue (CHEBI:138294)
- 2 x H(+) [hydron]: CHEBI:15378; formula H, charge 1; SMILES [H+]
Right side:
- a 5'-end (5'-triphosphoguanosine)-adenosine in mRNA: GENERIC:15680; reactive part a 5'-end (5'-triphospho-guanosine)-adenosine residue (CHEBI:143973)
- L-lysyl-[protein]: GENERIC:9752; reactive part L-lysine residue (CHEBI:29969)
Reaction SMILES (left to right): *O[C@H]1[C@@H](O)[C@H](N2C=NC3=C2N=CN=C3N)O[C@@H]1COP(=O)([O-])OP(=O)([O-])[O-].*N[C@@H](CCCCNP(=O)([O-])OC[C@H]1O[C@@H](N2C=NC3=C2N=C(N)NC3=O)[C@H](O)[C@@H]1O)C(*)=O.[H+].[H+]>>*O[C@H]1[C@@H](O)[C@H](N2C=NC3=C2N=CN=C3N)O[C@@H]1COP(=O)([O-])OP(=O)([O-])OP(=O)([O-])OC[C@H]1O[C@@H](N2C=NC3=C2N=C(N)NC3=O)[C@H](O)[C@@H]1O.*N[C@@H](CCCC[NH3+])C(*)=O
Status: approved, chemically balanced.

Literature: PMID:7991582, PMID:27317694, PMID:21956912, PMID:6264433

These participants make up RHEA:60840: a 5'-end diphospho-adenosine in mRNA + N(epsilon)-GMP-L-lysyl-[protein] + 2 H(+) = a 5'-end (5'-triphosphoguanosine)-adenosine in mRNA + L-lysyl-[protein]
Comment: RHEA:60840 part of RHEA:60836
Specific form of: N(epsilon)-GMP-L-lysyl-[protein] + a 5'-end diphospho-(purine-ribonucleoside) in mRNA + 2 H(+) = a 5'-end (5'-triphosphoguanosine)-(purine-ribonucleoside) in mRNA + L-lysyl-[protein] (RHEA:54608)
